Curated chemical-gene interactions, Comparative Toxicogenomics Database (part 18 of 18)
Organism: Homo sapiens

- [the compound affects reactive oxygen species metabolic process] which results in increased abundance of Reactive Oxygen Species, in Endothelial Progenitor Cells, Cells, Cultured (PMID 37417536)
- [the compound affects reactive oxygen species metabolic process] which results in increased abundance of Reactive Oxygen Species, in Bone Marrow, Stem Cells, Cells, Cultured (PMID 38000455)
- [the compound co-treated with Fatty Acids, Nonesterified] results in increased reactive oxygen species metabolic process, in Hep G2 Cells (PMID 39059604)
- [[the compound co-treated with Fatty Acids, Nonesterified] results in increased reactive oxygen species metabolic process] which results in increased abundance of Reactive Oxygen Species, in Hep G2 Cells (PMID 39059604)
- [the compound co-treated with Palmitic Acid] results in increased reactive oxygen species metabolic process, in Kidney Tubules, Proximal, Cell Line, Transformed (PMID 39265716)
- [[the compound co-treated with Palmitic Acid] results in increased reactive oxygen species metabolic process] which results in increased abundance of Reactive Oxygen Species, in Kidney Tubules, Proximal, Cell Line, Transformed (PMID 39265716)
- the compound results in increased reactive oxygen species metabolic process, in Kidney Tubules, Proximal, Cell Line (PMID 38124441)
- the compound results in increased reactive oxygen species metabolic process, in Retina, Endothelial Cells (PMID 39579577)
- [the compound results in increased reactive oxygen species metabolic process] which results in increased abundance of Reactive Oxygen Species, in Kidney Tubules, Proximal, Cell Line (PMID 38124441)
- [the compound results in increased reactive oxygen species metabolic process] which results in increased abundance of Reactive Oxygen Species, in Retina, Endothelial Cells (PMID 39579577)
- jujuboside A inhibits the reaction [[[the compound co-treated with Fatty Acids, Nonesterified] results in increased reactive oxygen species metabolic process] which results in increased abundance of Reactive Oxygen Species], in Hep G2 Cells (PMID 39059604)
- LEP protein mutant form inhibits the reaction [the compound results in increased reactive oxygen species metabolic process], in Heart, Myoblasts, Cell Line (PMID 24399619)
- MIR142 affects the reaction [TAOK1 mRNA alternative form affects the reaction [[the compound results in increased reactive oxygen species metabolic process] which results in increased abundance of Reactive Oxygen Species]], in Kidney Tubules, Proximal, Cell Line (PMID 38124441)
- MIR142 inhibits the reaction [[the compound results in increased reactive oxygen species metabolic process] which results in increased abundance of Reactive Oxygen Species], in Kidney Tubules, Proximal, Cell Line (PMID 38124441)
- [Palmitic Acid co-treated with the compound] results in increased reactive oxygen species metabolic process, in Hep G2 Cells (PMID 24451382)
- Phytic Acid inhibits the reaction [[the compound affects reactive oxygen species metabolic process] which results in increased abundance of Reactive Oxygen Species], in Bone Marrow, Stem Cells, Cells, Cultured (PMID 38000455)
- polyethylene glycol loxenatide inhibits the reaction [[the compound affects reactive oxygen species metabolic process] which results in increased abundance of Reactive Oxygen Species], in Endothelial Progenitor Cells, Cells, Cultured (PMID 37417536)
- PPARGC1A protein affects the reaction [[[the compound co-treated with Palmitic Acid] results in increased reactive oxygen species metabolic process] which results in increased abundance of Reactive Oxygen Species], in Kidney Tubules, Proximal, Cell Line, Transformed (PMID 39265716)
- SOX6 protein inhibits the reaction [MIR142 inhibits the reaction [[the compound results in increased reactive oxygen species metabolic process] which results in increased abundance of Reactive Oxygen Species]], in Kidney Tubules, Proximal, Cell Line (PMID 38124441)
- spiraeoside inhibits the reaction [[the compound affects reactive oxygen species metabolic process] which results in increased abundance of Reactive Oxygen Species], in Myocytes, Cardiac, Cell Line, Transformed, Intracellular Space (PMID 32602595)
- TAOK1 mRNA alternative form affects the reaction [[the compound results in increased reactive oxygen species metabolic process] which results in increased abundance of Reactive Oxygen Species], in Kidney Tubules, Proximal, Cell Line (PMID 38124441)
- TERT protein inhibits the reaction [[[the compound co-treated with Palmitic Acid] results in increased reactive oxygen species metabolic process] which results in increased abundance of Reactive Oxygen Species], in Kidney Tubules, Proximal, Cell Line, Transformed (PMID 39265716)
- the compound inhibits the reaction [Glutathione results in decreased regulation of blood pressure], in Cardiovascular System (PMID 9201603)
- the compound results in increased regulation of blood pressure, in Cardiovascular System (PMID 9201603)
- Furans analog inhibits the reaction [the compound results in decreased regulation of cell shape], in Erythrocytes (PMID 28911973)
- the compound results in decreased regulation of cell shape, in Erythrocytes (PMID 28911973)
- [ochratoxin A affects regulation of cellular metabolic process] which results in increased abundance of the compound, in Kidney Tubules, Proximal, Cell Line (PMID 30559759)
- [potassium bromate affects regulation of cellular metabolic process] which results in decreased abundance of the compound, in Kidney Tubules, Proximal, Cell Line (PMID 30559759)
- the compound affects regulation of cysteine-type endopeptidase activity, in Gastric Mucosa, Cell Line, Tumor (PMID 35427737)
- the compound deficiency results in increased regulation of cytolysis, in Gastric Mucosa, Cell Line, Tumor (PMID 35427737)
- the compound affects regulation of establishment of endothelial barrier, in Kidney Glomerulus, Endothelial Cells (PMID 34464088)
- MYLK protein inhibits the reaction [Telmisartan inhibits the reaction [the compound affects regulation of establishment of endothelial barrier]], in Kidney Glomerulus, Endothelial Cells (PMID 34464088)
- Telmisartan inhibits the reaction [the compound affects regulation of establishment of endothelial barrier], in Kidney Glomerulus, Endothelial Cells (PMID 34464088)
- [the compound affects the activity of TCF19 protein] which affects regulation of gluconeogenesis, in Hep G2 Cells (PMID 29042441)
- Catechin inhibits the reaction [the compound affects regulation of glucose metabolic process], in Hep G2 Cells (PMID 24262486)
- the compound affects regulation of glucose metabolic process, in Hep G2 Cells (PMID 24262486)
- Plant Extracts inhibits the reaction [the compound affects regulation of glucose metabolic process], in Hep G2 Cells (PMID 24262486)
- Catechin inhibits the reaction [the compound affects regulation of glycogen metabolic process], in Hep G2 Cells (PMID 24262486)
- the compound affects regulation of glycogen metabolic process, in Hep G2 Cells (PMID 24262486)
- Plant Extracts inhibits the reaction [the compound affects regulation of glycogen metabolic process], in Hep G2 Cells (PMID 24262486)
- 2-Methoxyestradiol inhibits the reaction [the compound affects regulation of membrane permeability], in Brain, Microvessels, Endothelial Cells, Cells, Cultured (PMID 21617913)
- 3-(5'-hydroxymethyl-2'-furyl)-1-benzylindazole inhibits the reaction [the compound affects regulation of membrane permeability], in Brain, Microvessels, Endothelial Cells, Cells, Cultured (PMID 21617913)
- aspalathin inhibits the reaction [the compound affects regulation of membrane permeability], in Human Umbilical Vein Endothelial Cells (PMID 25338943)
- cobaltous chloride promotes the reaction [the compound affects regulation of membrane permeability], in Brain, Microvessels, Endothelial Cells, Cells, Cultured (PMID 21617913)
- the compound affects regulation of membrane permeability, in Brain, Microvessels, Endothelial Cells, Cells, Cultured (PMID 21617913)
- the compound affects regulation of membrane permeability, in Human Umbilical Vein Endothelial Cells (PMID 25338943)
- nothofagin inhibits the reaction [the compound affects regulation of membrane permeability], in Human Umbilical Vein Endothelial Cells (PMID 25338943)
- asiatic acid inhibits the reaction [the compound affects regulation of mitochondrial membrane potential], in Human Umbilical Vein Endothelial Cells, Mitochondrial Membranes (PMID 30802477)
- [Carnosine co-treated with asiatic acid] inhibits the reaction [the compound affects regulation of mitochondrial membrane potential], in Human Umbilical Vein Endothelial Cells, Mitochondrial Membranes (PMID 30802477)
- Carnosine inhibits the reaction [the compound affects regulation of mitochondrial membrane potential], in Human Umbilical Vein Endothelial Cells, Mitochondrial Membranes (PMID 30802477)
- the compound affects regulation of mitochondrial membrane potential, in Human Umbilical Vein Endothelial Cells, Mitochondrial Membranes (PMID 30802477)
- the compound affects regulation of mitochondrial membrane potential, in Kidney Glomerulus, Endothelial Cells (PMID 34464088)
- the compound affects regulation of mitochondrial membrane potential, in Endothelial Progenitor Cells, Cells, Cultured, Mitochondria (PMID 37417536)
- the compound affects regulation of mitochondrial membrane potential, in Hepatocytes, Cell Line (PMID 37586544)
- the compound affects regulation of mitochondrial membrane potential, in Retina, Endothelial Cells, Mitochondria (PMID 39579577)
- [the compound co-treated with Palmitic Acid] affects regulation of mitochondrial membrane potential, in Kidney Tubules, Proximal, Cell Line, Transformed, Mitochondria (PMID 39265716)
- the compound deficiency results in decreased regulation of mitochondrial membrane potential, in Lung, Cell Line, Tumor (PMID 17309078)
- LEP protein mutant form inhibits the reaction [the compound affects regulation of mitochondrial membrane potential], in Heart, Myoblasts, Cell Line (PMID 24399619)
- PPARGC1A protein affects the reaction [[the compound co-treated with Palmitic Acid] affects regulation of mitochondrial membrane potential], in Kidney Tubules, Proximal, Cell Line, Transformed, Mitochondria (PMID 39265716)
- solanesol inhibits the reaction [the compound affects regulation of mitochondrial membrane potential], in Hepatocytes, Cell Line (PMID 37586544)
- Telmisartan inhibits the reaction [the compound affects regulation of mitochondrial membrane potential], in Kidney Glomerulus, Endothelial Cells (PMID 34464088)
- TERT protein inhibits the reaction [[the compound co-treated with Palmitic Acid] affects regulation of mitochondrial membrane potential], in Kidney Tubules, Proximal, Cell Line, Transformed, Mitochondria (PMID 39265716)
- Tetradecanoylphorbol Acetate inhibits the reaction [the compound deficiency results in decreased regulation of mitochondrial membrane potential], in Lung, Cell Line, Tumor (PMID 17309078)
- the compound inhibits the reaction [[KCNMA1 protein binds to KCNMB1 protein] which affects regulation of mitotic cell cycle phase transition], in HEK293 Cells (PMID 21413024)
- the compound affects regulation of oxidoreductase activity, in Gastric Mucosa, Cell Line, Tumor (PMID 35427737)
- apigenin-6,8-di-C-glycopyranoside inhibits the reaction [the compound results in increased regulation of vascular permeability], in Human Umbilical Vein Endothelial Cells (PMID 26766560)
- the compound results in increased regulation of vascular permeability, in Human Umbilical Vein Endothelial Cells (PMID 26766560)
- scolymoside inhibits the reaction [the compound results in increased regulation of vascular permeability], in Human Umbilical Vein Endothelial Cells (PMID 26766560)
- the compound deficiency results in decreased replicative senescence, in Fibroblasts, Cells, Cultured (PMID 23494737)
- Furans analog inhibits the reaction [the compound affects response to osmotic stress], in Erythrocytes (PMID 28911973)
- the compound affects response to osmotic stress, in Erythrocytes (PMID 28911973)
- Acetylcysteine inhibits the reaction [the compound deficiency results in increased response to oxidative stress], in Lung, Cell Line, Tumor (PMID 17309078)
- AICA ribonucleotide inhibits the reaction [the compound results in increased response to oxidative stress], in Umbilical Veins, Endothelial Cells, Cell Line (PMID 17916771)
- Atorvastatin inhibits the reaction [the compound results in increased response to oxidative stress], in Aorta, Endothelial Cells (PMID 17279352)
- CAT inhibits the reaction [the compound deficiency results in increased response to oxidative stress], in Lung, Cell Line, Tumor (PMID 17309078)
- geranylgeranyl pyrophosphate inhibits the reaction [Atorvastatin inhibits the reaction [the compound results in increased response to oxidative stress]], in Aorta, Endothelial Cells (PMID 17279352)
- Gliclazide inhibits the reaction [the compound results in increased response to oxidative stress], in Cells, Cultured, Umbilical Veins, Endothelial Cells (PMID 18088078)
- the compound affects response to oxidative stress, in PC12 Cells (PMID 24218232)
- the compound deficiency results in increased response to oxidative stress, in Lung, Cell Line, Tumor (PMID 17309078)
- the compound results in increased response to oxidative stress, in Cells, Cultured, Umbilical Veins, Endothelial Cells (PMID 18088078)
- the compound results in increased response to oxidative stress, in Retina, Endothelial Cells, Cells, Cultured (PMID 21373835)
- the compound results in increased response to oxidative stress, in Aorta, Endothelial Cells (PMID 17279352)
- the compound results in increased response to oxidative stress, in Umbilical Veins, Endothelial Cells, Cell Line (PMID 17916771)
- PRKAA1 protein affects the reaction [the compound results in increased response to oxidative stress], in Umbilical Veins, Endothelial Cells, Cell Line (PMID 17916771)
- Resveratrol inhibits the reaction [the compound affects response to oxidative stress], in PC12 Cells (PMID 24218232)
- Rimonabant inhibits the reaction [the compound results in increased response to oxidative stress], in Retina, Endothelial Cells, Cells, Cultured (PMID 21373835)
- Rosiglitazone inhibits the reaction [the compound results in increased response to oxidative stress], in Umbilical Veins, Endothelial Cells, Cell Line (PMID 17916771)
- Tetradecanoylphorbol Acetate inhibits the reaction [the compound deficiency results in increased response to oxidative stress], in Lung, Cell Line, Tumor (PMID 17309078)
- AKR1B1 protein promotes the reaction [the compound results in increased sorbitol biosynthetic process], in Retinal Pigment Epithelium, Cell Line (PMID 25451566)
- glucogallin inhibits the reaction [the compound results in increased sorbitol biosynthetic process], in Retinal Pigment Epithelium, Cell Line (PMID 25451566)
- [the compound co-treated with Uric Acid] results in increased sorbitol biosynthetic process, in Hep G2 Cells (PMID 30651350)
- [[the compound co-treated with Uric Acid] results in increased sorbitol biosynthetic process] which results in increased abundance of Sorbitol, in Hep G2 Cells (PMID 30651350)
- the compound results in increased sorbitol biosynthetic process, in Retinal Pigment Epithelium, Cell Line (PMID 25451566)
- the compound results in increased sorbitol biosynthetic process, in Hep G2 Cells, Intracellular Space (PMID 30651350)
- [the compound results in increased sorbitol biosynthetic process] which results in increased abundance of Sorbitol, in Hep G2 Cells, Intracellular Space (PMID 30651350)
- LEP protein mutant form inhibits the reaction [the compound results in increased stress-activated MAPK cascade], in Heart, Myoblasts, Cell Line (PMID 24399619)
- [the compound co-treated with Palmitic Acid] results in decreased succinate dehydrogenase (ubiquinone) activity, in Kidney Tubules, Proximal, Cell Line, Transformed, Mitochondria (PMID 39265716)
- 2-(4-morpholinyl)-8-phenyl-4H-1-benzopyran-4-one inhibits the reaction [spiraeoside inhibits the reaction [the compound results in increased superoxide dismutase activity]], in Myocytes, Cardiac, Cell Line, Transformed, Intracellular Space (PMID 32602595)
- cyclopamine inhibits the reaction [SHH protein inhibits the reaction [[Oxygen deficiency co-treated with the compound deficiency] results in decreased superoxide dismutase activity]], in Kidney Tubules, Epithelial Cells, Cells, Cultured (PMID 27481074)
- DDIT3 protein inhibits the reaction [ginsenoside Re inhibits the reaction [the compound results in decreased superoxide dismutase activity]], in Trophoblasts, Cell Line, Transformed (PMID 39798073)
- Deoxyglucose inhibits the reaction [ginsenoside Re inhibits the reaction [the compound results in decreased superoxide dismutase activity]], in Trophoblasts, Cell Line, Transformed (PMID 39798073)
- Ditiocarb inhibits the reaction [YY1 protein inhibits the reaction [jujuboside A inhibits the reaction [Fatty Acids, Nonesterified promotes the reaction [the compound results in decreased superoxide dismutase activity]]]], in Hep G2 Cells (PMID 39059604)
- EPO protein inhibits the reaction [the compound results in decreased superoxide dismutase activity], in Bicuspid, Periodontal Ligament, Stem Cells, Cells, Cultured (PMID 30894315)
- Fatty Acids, Nonesterified promotes the reaction [the compound results in decreased superoxide dismutase activity], in Hep G2 Cells (PMID 39059604)
- ginsenoside Re inhibits the reaction [the compound results in decreased superoxide dismutase activity], in Trophoblasts, Cell Line, Transformed (PMID 39798073)
- [the compound co-treated with Palmitic Acid] results in decreased superoxide dismutase activity, in Kidney Tubules, Proximal, Cell Line, Transformed (PMID 39265716)
- the compound results in decreased superoxide dismutase activity, in Bicuspid, Periodontal Ligament, Stem Cells, Cells, Cultured (PMID 30894315)
- the compound results in decreased superoxide dismutase activity, in Myocytes, Cardiac, Cell Line (PMID 36928891)
- the compound results in decreased superoxide dismutase activity, in Hepatocytes, Cell Line, Intracellular Space (PMID 37586544)
- the compound results in decreased superoxide dismutase activity, in Kidney Tubules, Proximal, Cell Line (PMID 38124441)
- the compound results in decreased superoxide dismutase activity, in Hep G2 Cells (PMID 39059604)
- the compound results in decreased superoxide dismutase activity, in Trophoblasts, Cell Line, Transformed (PMID 39798073)
- the compound results in increased superoxide dismutase activity, in Myocytes, Cardiac, Cell Line, Transformed, Intracellular Space (PMID 32602595)
- jujuboside A inhibits the reaction [Fatty Acids, Nonesterified promotes the reaction [the compound results in decreased superoxide dismutase activity]], in Hep G2 Cells (PMID 39059604)
- MIR142 affects the reaction [TAOK1 mRNA alternative form affects the reaction [the compound results in decreased superoxide dismutase activity]], in Kidney Tubules, Proximal, Cell Line (PMID 38124441)
- MIR142 inhibits the reaction [the compound results in decreased superoxide dismutase activity], in Kidney Tubules, Proximal, Cell Line (PMID 38124441)
- rutecarpine inhibits the reaction [the compound results in decreased superoxide dismutase activity], in Myocytes, Cardiac, Cell Line (PMID 36928891)
- SHH protein inhibits the reaction [[Oxygen deficiency co-treated with the compound deficiency] results in decreased superoxide dismutase activity], in Kidney Tubules, Epithelial Cells, Cells, Cultured (PMID 27481074)
- solanesol inhibits the reaction [the compound results in decreased superoxide dismutase activity], in Hepatocytes, Cell Line, Intracellular Space (PMID 37586544)
- SOX6 protein inhibits the reaction [MIR142 inhibits the reaction [the compound results in decreased superoxide dismutase activity]], in Kidney Tubules, Proximal, Cell Line (PMID 38124441)
- spiraeoside inhibits the reaction [the compound results in increased superoxide dismutase activity], in Myocytes, Cardiac, Cell Line, Transformed, Intracellular Space (PMID 32602595)
- TAOK1 mRNA alternative form affects the reaction [the compound results in decreased superoxide dismutase activity], in Kidney Tubules, Proximal, Cell Line (PMID 38124441)
- TERT protein inhibits the reaction [[the compound co-treated with Palmitic Acid] results in decreased superoxide dismutase activity], in Kidney Tubules, Proximal, Cell Line, Transformed (PMID 39265716)
- YY1 protein inhibits the reaction [jujuboside A inhibits the reaction [Fatty Acids, Nonesterified promotes the reaction [the compound results in decreased superoxide dismutase activity]]], in Hep G2 Cells (PMID 39059604)
- EPO protein inhibits the reaction [the compound results in decreased tooth mineralization], in Bicuspid, Periodontal Ligament, Stem Cells, Cells, Cultured (PMID 30894315)
- the compound results in decreased tooth mineralization, in Bicuspid, Periodontal Ligament, Stem Cells, Cells, Cultured (PMID 30894315)
- 2-chloro-5-nitrobenzanilide inhibits the reaction [[Rosiglitazone co-treated with INS protein co-treated with 1-Methyl-3-isobutylxanthine co-treated with the compound] results in increased triglyceride biosynthetic process], in 3T3-L1 Cells (PMID 29127035)
- 666-15 compound inhibits the reaction [[pyrachlostrobin co-treated with INS protein co-treated with 1-Methyl-3-isobutylxanthine co-treated with the compound] results in increased triglyceride biosynthetic process], in 3T3-L1 Cells (PMID 29127035)
- 666-15 compound inhibits the reaction [[Rosiglitazone co-treated with INS protein co-treated with 1-Methyl-3-isobutylxanthine co-treated with the compound] results in increased triglyceride biosynthetic process], in 3T3-L1 Cells (PMID 29127035)
- the compound deficiency results in decreased triglyceride biosynthetic process, in Adipocytes, Cell Line (PMID 24802182)
- the compound results in increased triglyceride biosynthetic process, in Hep G2 Cells, Intracellular Space (PMID 30651350)
- [pyrachlostrobin co-treated with INS protein co-treated with 1-Methyl-3-isobutylxanthine co-treated with the compound] results in increased triglyceride biosynthetic process, in 3T3-L1 Cells (PMID 29127035)
- [Rosiglitazone co-treated with INS protein co-treated with 1-Methyl-3-isobutylxanthine co-treated with the compound] results in increased triglyceride biosynthetic process, in 3T3-L1 Cells (PMID 29127035)
- T 0070907 inhibits the reaction [[Rosiglitazone co-treated with INS protein co-treated with 1-Methyl-3-isobutylxanthine co-treated with the compound] results in increased triglyceride biosynthetic process], in 3T3-L1 Cells (PMID 29127035)
- Uric Acid promotes the reaction [the compound results in increased triglyceride biosynthetic process], in Hep G2 Cells, Intracellular Space (PMID 30651350)
- ACACB protein affects the reaction [[the compound affects triglyceride metabolic process] which results in increased abundance of Triglycerides], in Podocytes, Cells, Cultured (PMID 33957017)
- Ditiocarb inhibits the reaction [YY1 protein inhibits the reaction [jujuboside A inhibits the reaction [[[Fatty Acids, Nonesterified co-treated with the compound] affects triglyceride metabolic process] which results in increased abundance of Triglycerides]]], in Hep G2 Cells (PMID 39059604)
- [Fatty Acids, Nonesterified co-treated with the compound] affects triglyceride metabolic process, in Hep G2 Cells (PMID 39059604)
- [[Fatty Acids, Nonesterified co-treated with the compound] affects triglyceride metabolic process] which results in increased abundance of Triglycerides, in Hep G2 Cells (PMID 39059604)
- the compound affects triglyceride metabolic process, in Podocytes, Cells, Cultured (PMID 33957017)
- [the compound affects triglyceride metabolic process] which results in increased abundance of Triglycerides, in Podocytes, Cells, Cultured (PMID 33957017)
- [the compound co-treated with Palmitic Acid] affects triglyceride metabolic process, in Kidney Tubules, Proximal, Cell Line, Transformed (PMID 39265716)
- [[the compound co-treated with Palmitic Acid] affects triglyceride metabolic process] which results in increased abundance of Triglycerides, in Kidney Tubules, Proximal, Cell Line, Transformed (PMID 39265716)
- jujuboside A inhibits the reaction [[[Fatty Acids, Nonesterified co-treated with the compound] affects triglyceride metabolic process] which results in increased abundance of Triglycerides], in Hep G2 Cells (PMID 39059604)
- PPARGC1A protein affects the reaction [[[the compound co-treated with Palmitic Acid] affects triglyceride metabolic process] which results in increased abundance of Triglycerides], in Kidney Tubules, Proximal, Cell Line, Transformed (PMID 39265716)
- YY1 protein inhibits the reaction [jujuboside A inhibits the reaction [[[Fatty Acids, Nonesterified co-treated with the compound] affects triglyceride metabolic process] which results in increased abundance of Triglycerides]], in Hep G2 Cells (PMID 39059604)
- the compound results in decreased tube formation, in Human Umbilical Vein Endothelial Cells (PMID 31655124)
- SOD2 protein inhibits the reaction [the compound results in increased UDP-N-acetylglucosamine biosynthetic process], in Aorta, Endothelial Cells (PMID 14523042)
- the compound results in increased vasodilation, in Kidney (PMID 11305519)
- Glyburide inhibits the reaction [the compound results in increased vasodilation], in Kidney (PMID 11305519)
- Catechin affects the reaction [[Copper Sulfate co-treated with the compound] results in increased vitamin E metabolic process], in Plasma (PMID 19489629)
- [Copper Sulfate co-treated with the compound] results in increased vitamin E metabolic process, in Plasma (PMID 19489629)
- kaempferol affects the reaction [[Copper Sulfate co-treated with the compound] results in increased vitamin E metabolic process], in Plasma (PMID 19489629)
- Luteolin affects the reaction [[Copper Sulfate co-treated with the compound] results in increased vitamin E metabolic process], in Plasma (PMID 19489629)
- naringenin affects the reaction [[Copper Sulfate co-treated with the compound] results in increased vitamin E metabolic process], in Plasma (PMID 19489629)
- naringin affects the reaction [[Copper Sulfate co-treated with the compound] results in increased vitamin E metabolic process], in Plasma (PMID 19489629)
- Quercetin affects the reaction [[Copper Sulfate co-treated with the compound] results in increased vitamin E metabolic process], in Plasma (PMID 19489629)
- Rutin affects the reaction [[Copper Sulfate co-treated with the compound] results in increased vitamin E metabolic process], in Plasma (PMID 19489629)
- [the compound co-treated with Oxygen deficiency] results in decreased wound healing, spreading of cells, in Human Umbilical Vein Endothelial Cells (PMID 27288104)
- the compound results in decreased wound healing, spreading of cells, in Human Umbilical Vein Endothelial Cells (PMID 27288104)
- N-(oxo-5,6-dihydrophenanthridin-2-yl)-N,N-dimethylacetamide hydrochloride inhibits the reaction [[the compound co-treated with Oxygen deficiency] results in decreased wound healing, spreading of cells], in Human Umbilical Vein Endothelial Cells (PMID 27288104)

Compound: Glucose (MeSH D005947)
